Peptidoglycan recycling in Legionella pneumophila (strain Paris)

Class: Cell wall biogenesis

Member: Anhydro-N-acetylmuramic acid kinase, gene anmK (lpp1358), UniProt Q5X5G2, EC 2.7.1.170
  1,6-anhydro-N-acetyl-beta-muramate + ATP + H2O = N-acetyl-D-muramate 6-phosphate + ADP + H(+) [RHEA:24952]
  Evidence for the pathway: by sequence model
